(Gal)2(GlcA)2(GlcNAc)1(Xyl)1(Ser)1 (cpd21614) in ModelSEED biochemistry

KEGG G00163

Formed in:
- UDPglucuronate + (Gal)2(GlcA)1(GlcNAc)1(Xyl)1(Ser)1 <=> UDP + (Gal)2(GlcA)2(GlcNAc)1(Xyl)1(Ser)1 (rxn39544)
Consumed in:
- UDP-N-acetylglucosamine + (Gal)2(GlcA)2(GlcNAc)1(Xyl)1(Ser)1 <=> UDP + (Gal)2(GlcA)2(GlcNAc)2(Xyl)1(Ser)1 (rxn39545)